# Datopotamab (USAN/INN)
KEGG drug D12360

[Properties]
* Formula: C6464H9984N1708O2016S44
* Exact mass: 145199.8945
* Mol weight: 145289.61
* Type: Peptide Monoclonal antibody
* Sequence: (Heavy chain) QVQLVQSGAE VKKPGASVKV SCKASGYTFT TAGMQWVRQA PGQGLEWMGW INTHSGVPKY AEDFKGRVTI SADTSTSTAY LQLSSLKSED TAVYYCARSG FGSSYWYFDV WGQGTLVTVS SASTKGPSVF PLAPSSKSTS GGTAALGCLV KDYFPEPVTV SWNSGALTSG VHTFPAVLQS SGLYSLSSVV TVPSSSLGTQ TYICNVNHKP SNTKVDKRVE PKSCDKTHTC PPCPAPELLG GPSVFLFPPK PKDTLMISRT PEVTCVVVDV SHEDPEVKFN WYVDGVEVHN AKTKPREEQY NSTYRVVSVL TVLHQDWLNG KEYKCKVSNK ALPAPIEKTI SKAKGQPREP QVYTLPPSRE EMTKNQVSLT CLVKGFYPSD IAVEWESNGQ PENNYKTTPP VLDSDGSFFL YSKLTVDKSR WQQGNVFSCS VMHEALHNHY TQKSLSLSPG K (Light chain) DIQMTQSPSS LSASVGDRVT ITCKASQDVS TAVAWYQQKP GKAPKLLIYS ASYRYTGVPS RFSGSGSGTD FTLTISSLQP EDFAVYYCQQ HYITPLTFGQ GTKLEIKRTV AAPSVFIFPP SDEQLKSGTA SVVCLLNNFY PREAKVQWKV DNALQSGNSQ ESVTEQDSKD STYSLSSTLT LSKADYEKHK VYACEVTHQG LSSPVTKSFN RGEC (Disulfide birdge: H22-H96, H148-H204, H224-L214, H230-H'230, H233-H'233, H265-H325, H371-H429, H'22-H'96, H'148-H'204, H'224-L'214, H'265-H'325, H'371-H'429, L23-L88, L134-L194, L'23-L'88, L'134-L'194)

[Efficacy]
* Antineoplastic

[Targets]
* TACSTD2 (TROP2)

[Classification]
* Target-based classification of drugs > Cell surface molecules and ligands > Other cell surface molecules > Other > TACSTD2 (TROP2)

[Cross-references]
* CAS: 2267989-53-5
* PubChem: 497620773
